glutathione disulfide(in) + ATP + H2O = glutathione disulfide(out) + ADP + phosphate + H(+)
Rhea reaction RHEA:81663

Left side:
- glutathione disulfide [glutathione disulfide(2−)] (inside): CHEBI:58297; formula C20H30N6O12S2, charge -2; SMILES [NH3+][C@@H](CCC(=O)N[C@@H](CSSC[C@H](NC(=O)CC[C@H]([NH3+])C(=O)[O-])C(=O)NCC(=O)[O-])C(=O)NCC(=O)[O-])C(=O)[O-]
- ATP [ATP(4−)]: CHEBI:30616; formula C10H12N5O13P3, charge -4; SMILES Nc1ncnc2c1ncn2[C@@H]1O[C@H](COP(=O)([O-])OP(=O)([O-])OP(=O)([O-])[O-])[C@@H](O)[C@H]1O
- H2O [water]: CHEBI:15377; formula H2O, charge 0; SMILES O
Right side:
- glutathione disulfide [glutathione disulfide(2−)] (outside): CHEBI:58297; formula C20H30N6O12S2, charge -2; SMILES [NH3+][C@@H](CCC(=O)N[C@@H](CSSC[C@H](NC(=O)CC[C@H]([NH3+])C(=O)[O-])C(=O)NCC(=O)[O-])C(=O)NCC(=O)[O-])C(=O)[O-]
- ADP [ADP(3−)]: CHEBI:456216; formula C10H12N5O10P2, charge -3; SMILES Nc1ncnc2c1ncn2[C@@H]1O[C@H](COP(=O)([O-])OP(=O)([O-])[O-])[C@@H](O)[C@H]1O
- phosphate [hydrogenphosphate]: CHEBI:43474; formula HO4P, charge -2; SMILES O=P([O-])([O-])O
- H(+) [hydron]: CHEBI:15378; formula H, charge 1; SMILES [H+]
Reaction SMILES (left to right): [NH3+][C@@H](CCC(=O)N[C@@H](CSSC[C@H](NC(=O)CC[C@H]([NH3+])C(=O)[O-])C(=O)NCC(=O)[O-])C(=O)NCC(=O)[O-])C(=O)[O-].NC1=NC=NC2=C1N=CN2[C@@H]1O[C@H](COP(=O)([O-])OP(=O)([O-])OP(=O)([O-])[O-])[C@@H](O)[C@H]1O.[H]O[H]>>[NH3+][C@@H](CCC(=O)N[C@@H](CSSC[C@H](NC(=O)CC[C@H]([NH3+])C(=O)[O-])C(=O)NCC(=O)[O-])C(=O)NCC(=O)[O-])C(=O)[O-].NC1=NC=NC2=C1N=CN2[C@@H]1O[C@H](COP(=O)([O-])OP(=O)([O-])[O-])[C@@H](O)[C@H]1O.O=P([O-])([O-])O.[H+]
Status: approved, transport across a membrane, chemically balanced.
Gene Ontology function: GO:0015431 ABC-type glutathione S-conjugate transporter activity
Specific form of: an S-substituted glutathione(in) + ATP + H2O = an S-substituted glutathione(out) + ADP + phosphate + H(+) (RHEA:19121)

Enzymes curated in Swiss-Prot (6 proteins, 6 organisms):
- Homo sapiens (Human): ABCC1, ATP-binding cassette sub-family C member 1 (P33527; physiological direction left-to-right; experimental; PMID:8640791)
- Mus musculus (Mouse): Abcc1, ATP-binding cassette sub-family C member 1 (O35379; physiological direction left-to-right; experimental; PMID:16539673)
- Bos taurus (Bovine): ABCC1, ATP-binding cassette sub-family C member 1 (Q8HXQ5; physiological direction left-to-right; by similarity)
- Canis lupus familiaris (Dog) (Canis familiaris): ABCC1, ATP-binding cassette sub-family C member 1 (Q6UR05; physiological direction left-to-right; by similarity)
- Macaca fascicularis (Crab-eating macaque) (Cynomolgus monkey): ABCC1, ATP-binding cassette sub-family C member 1 (Q864R9; physiological direction left-to-right; by similarity)
- Rattus norvegicus (Rat): Abcc1, ATP-binding cassette sub-family C member 1 (Q8CG09; physiological direction left-to-right; by similarity)

Literature: PMID:8640791, PMID:8670053
